Type: protein
Organism: Homo sapiens

Curated causal relations that act on it:
1. PIP3 (small molecule) up-regulates [this protein] by chemical activation.
  Evidence (PMID 21041639; Homo sapiens): Phosphatidylinositol-3,4,5-trisphosphate (pip3), the product of pi3k activity and a key signaling molecule, acts by recruiting pleckstrin-homology (ph) domain-containing proteins to cell membranes
2. FYN (Tyrosine-protein kinase Fyn) up-regulates the activity of [this protein] by phosphorylation.
  Evidence (PMID 35031323; Homo sapiens): We also show that this activation of [this protein] by FYN requires interaction between these two proteins and FYN-induced tyrosine phosphorylation of [this protein] . We also show that this activation of [this protein] by FYN requires interaction between these two proteins and FYN-induced tyrosine phosphorylation of [this protein].

Regulated entity: PLEKHG1
Identifier: Q9ULL1
Protein name: Pleckstrin homology domain-containing family G member 1